Organism: Homo sapiens

Subunits
Cell division protein kinase 9 (CDK9, UniProt P50750), EC 2.7.11.22; 2.7.11.23. Member of the cyclin-dependent kinase pair (CDK9/cyclin- T) complex, also called positive transcription elongation factor b (P-TEFb), which facilitates the transition from abortive to production elongation by phosphorylating the CTD (C-terminal domain) of the large subunit of RNA polymerase II (RNAP II), SUPT5H and RDBP. The CDK9/cyclin-K complex has also a kinase activity toward CTD of RNAP II and can substitute for P-TEFb in vitro
Interleukin-6 receptor subunit beta (IL6ST, UniProt P40189). Signal-transducing molecule. The receptor systems for IL6, LIF, OSM, CNTF, IL11, CTF1 and BSF3 can utilize gp130 for initiating signal transmission. Binds to IL6/IL6R (alpha chain) complex, resulting in the formation of high-affinity IL6 binding sites, and transduces the signal. Does not bind IL6. May have a role in embryonic development (By similarity). The type I OSM receptor is capable of transducing OSM-specific signaling events.

Enzyme or complex: Heterodimer complex (CDK9, IL6ST)